1-Fluorocyclohexadiene-cis,cis-1,2-diol (cpd15188) in ModelSEED biochemistry

formula C6H7FO2, charge 0, mass 130.0; SMILES O[C@H]1C=CC=C[C@]1(O)F; InChIKey AERDYPVCYXMHIV-NTSWFWBYSA-N

KEGG C16484

Formed in:
- NADH + O2 + H+ + Fluorobenzene => NAD + 1-Fluorocyclohexadiene-cis,cis-1,2-diol (rxn07893, EC 1.14.12.-)
Consumed in:
- 1-Fluorocyclohexadiene-cis,cis-1,2-diol <=> H+ + Catechol + F- (rxn07895)